PPG1 (SGD:S000005315)
Organism: Saccharomyces cerevisiae S288C
Type: Gene Ontology causal activity model

Annotated activities:
- PPG1 acts in glycogen metabolic process [mutant phenotype: PMID 7678255]
- PPG1 acts causally upstream of or within regulation of protein-containing complex assembly (part of regulation of gluconeogenesis (part of regulation of cellular response to glucose starvation); primary output CPX-1197) [mutant phenotype: PMID 38452140]
Other statements:
- PPG1 (located in cytoplasm) [high throughput direct assay: PMID 14562095]
- PPG1 (located in nucleus) [high throughput direct assay: PMID 14562095]
- PPG1 (part of FAR/SIP/STRIPAK complex) [physical interaction: PMID 29925000, PMID 38452140]